cyclohexane-1-carboxylate 4-trans-hydroxylase
Rhea reaction RHEA:79079

Enzyme classification: EC 1.14.15.40, cyclohexane-1-carboxylate 4-trans-hydroxylase
Equation: cyclohexane-1-carboxylate + 2 reduced [2Fe-2S]-[ferredoxin] + O2 + 2 H(+) = trans-4-hydroxycyclohexane-1-carboxylate + 2 oxidized [2Fe-2S]-[ferredoxin] + H2O
Left side:
- cyclohexane-1-carboxylate [cyclohexanecarboxylate]: CHEBI:27804; formula C7H11O2, charge -1; SMILES O=C([O-])C1CCCCC1
- O2 [dioxygen]: CHEBI:15379; formula O2, charge 0; SMILES O=O
- 2 x reduced [2Fe-2S]-[ferredoxin]: GENERIC:10001; reactive part [2Fe-2S](1+) (CHEBI:33738)
- 2 x H(+) [hydron]: CHEBI:15378; formula H, charge 1; SMILES [H+]
Right side:
- trans-4-hydroxycyclohexane-1-carboxylate [trans-4-hydroxycyclohexanecarboxylate]: CHEBI:57906; formula C7H11O3, charge -1; SMILES O=C([O-])[C@H]1CC[C@H](O)CC1
- H2O [water]: CHEBI:15377; formula H2O, charge 0; SMILES O
- 2 x oxidized [2Fe-2S]-[ferredoxin]: GENERIC:10000; reactive part [2Fe-2S](2+) (CHEBI:33737)
Reaction SMILES (left to right): O=C([O-])C1CCCCC1.S1[Fe]S[Fe+]1.S1[Fe]S[Fe+]1.O=O.[H+].[H+]>>O=C([O-])[C@H]1CC[C@H](O)CC1.S1[Fe+]S[Fe+]1.S1[Fe+]S[Fe+]1.[H]O[H]
Status: approved, chemically balanced.
Cross-references: MetaCyc RXN-24284; KEGG R13327

Enzymes curated in Swiss-Prot (2 proteins, 2 organisms):
- Paraburkholderia terrae: chcA, Self-sufficient cytochrome P450 hydroxylase ChcA (A0ABN6JNX6; physiological direction left-to-right; experimental; PMID:34965585)
- Sinomonas cyclohexanicum (Corynebacterium cyclohexanicum): chcAa, Cyclohexane-1-carboxylate 4-trans-hydroxylase, hydroxylase component (A0ABN6FFI1; physiological direction left-to-right; experimental; PMID:34583900)

Literature: PMID:34583900, PMID:34965585
